Organism: Sphingomonadales
Source: RegPrecise 3
Regulator type: Transcription factor
Regulation mode: activator
Genomes: Novosphingobium aromaticivorans DSM 12444 (1 genes); Sphingopyxis alaskensis RB2256 (2 genes); Sphingomonas wittichii RW1 (1 genes)
Most common sites: ACTCCGTACCATGGTACGCAAG, ACTCCGTACCATGGTACGGATG, ACTCCGTACTATGGTACGGAGC, CAACCGTACCATGGTACAGCCC

Regulated gene orthologs, most conserved first:
- grxC (Glutaredoxin): 3 of 3 genomes (Saro_2123, Sala_1624, Swit_1124)

Regulog: MerR - Sphingomonadales
Biological process: Mercury resistance
Effector: Mercury ion, (Hg2+)
Regulator family: MerR
